SAP30L: pathway-derived functional interactions
Reactome functional interaction network. Organism: Homo sapiens.

- SAP30L acts on [catalysis] H3-3A, H3C1, H3C15, H4C1.
- SAP30L is acted on by [expression control] PBX3.
- SAP30L is functionally linked, without direction, to [same complex, same reaction, shared input] HDAC1, HDAC2.
- SAP30L is functionally linked, without direction, to [same complex, same reaction] ARID4A, ARID4B, BRMS1, RBBP4, RBBP7, SAP18, SAP30, SUDS3.
- SAP30L is functionally linked, without direction, to [same complex, shared input] BAZ2A, DNMT1, DNMT3B, SMARCA5.
- SAP30L is functionally linked, without direction, to [same complex] SAP130, SAP30BP, SIN3A.
- SAP30L is functionally linked, without direction, to [same reaction] CHD3, CHD4, HMG20B, KDM1A, MBD3, MTA1, MTA2, MTA3, PHF21A, RCOR1, REST.
- SAP30L is functionally linked, without direction, to [shared input] TTF1.